MLH1 (mutL homolog 1)
Homo sapiens, PhosphoSitePlus regulatory sites

Protein type: Cell cycle regulation; DNA repair, damage; Tumor suppressor
UniProt: P40692

Modified sites with a known effect (9):
- K33 ubiquitylation: QRPANAIkEMIENCL | domain HATPase_c_3 | function: molecular association, regulation | protein binding: MSH2 (induced); MSH6 (induced) | PMID 30770470
- S87 phosphorylation: FTTSKLQsFEDLASI | domain HATPase_c_3 | function: protein degradation; molecular association, regulation | process: DNA repair, inhibited | other binding: DNA (disrupted) | PMID 37532794
- K241 ubiquitylation: EDKTLAFkMNGYISN | function: molecular association, regulation | protein binding: MSH2 (induced); MSH6 (induced) | PMID 30770470
- K361 ubiquitylation: GPSGEMVkSTTSLTS | function: molecular association, regulation | protein binding: MSH2 (induced); MSH6 (induced) | PMID 30770470
- K377 ubiquitylation: STSGSSDkVYAHQMV | function: molecular association, regulation | protein binding: MSH2 (induced); MSH6 (induced) | PMID 30770470
- S406 phosphorylation: PLSKPLSsQPQAIVT | function: protein stabilization | PMID 21864706
- S446 phosphorylation: EVAAKNQsLEGDTTK | function: protein degradation | process: DNA repair, inhibited | PMID 37532794
- S456 phosphorylation: GDTTKGTsEMSEKRG | function: protein degradation | process: DNA repair, inhibited | PMID 37532794
- S477 phosphorylation: RKRHREDsDVEMVED | function: protein degradation; protein stabilization; intracellular localization; protein conformation | process: carcinogenesis, induced; DNA repair, inhibited | PMID 30136313; 35326704; 37532794
